microRNA: hsa-miR-1225-5p
Species: Homo sapiens
Database: miRTarBase
Content: experimentally tested microRNA to target interactions; genes are those of the organism named

Repressed targets with strong evidence (3):
- FNDC3B (fibronectin type III domain containing 3B): Luciferase reporter assay, Western blotting, qRT-PCR, Immunoprecipitaion (IP) (site UUGAAACGUUUACAUGUACCCAA); PMID 36357650
- IRS1 (insulin receptor substrate 1): Immunofluorescence, Immunohistochemistry, Luciferase reporter assay, Microarray, qRT-PCR, Western blot (site 5'UCUUCUAACUCAUGGGUACCCAG3', 5'UCUUCUAACUCAUGGGCAUCUAG3'); PMID 26684358
- YWHAZ (tyrosine 3-monooxygenase/tryptophan 5-monooxygenase activation protein zeta): PAR-CLIP, luciferasereporterassay, westernblotting, qrt-pcr; PMID 33442263

Weak evidence from CLASH, PMID 23622248 (2):
- GALK1 (galactokinase 1)
- WDR77 (WD repeat domain 77)

Weak evidence from HITS-CLIP, PMID 23313552 (1):
SEMA4D

Weak evidence from HITS-CLIP, PMID 23824327 (5):
DCX, DHX33, LGALSL, POLR1G, SEMA6D

Weak evidence from HITS-CLIP, PMID 27418678 (1):
SON

Weak evidence from PAR-CLIP, PMID 20371350 (3):
- L2HGDH (L-2-hydroxyglutarate dehydrogenase)
- MRPL17 (mitochondrial ribosomal protein L17)
- ZNF107 (zinc finger protein 107)

Weak evidence from PAR-CLIP, PMID 21572407 (3):
- FAM229B (family with sequence similarity 229 member B)
- ZNF678 (zinc finger protein 678)
- PARP1 (poly(ADP-ribose) polymerase 1)

Weak evidence from PAR-CLIP, PMID 22012620 (5):
MTRNR2L11 MTRNR2L7 ANKRD13C-DT MTRNR2L10 MTRNR2L3

Weak evidence from PAR-CLIP, PMID 22100165 (2):
- CDR1 (cerebellar degeneration related 1)
- NUFIP2 (nuclear FMR1 interacting protein 2)

Weak evidence from PAR-CLIP, PMID 23446348 (4):
- NNT (nicotinamide nucleotide transhydrogenase)
- H2BC7 (H2B clustered histone 7)
- PSMG2 (proteasome assembly chaperone 2)
- H3C10 (H3 clustered histone 10)

Weak evidence from PAR-CLIP, PMID 23592263 (5):
SLC28A1, KCTD10, ZFYVE9, REL, ASPH

Weak evidence from PAR-CLIP, PMID 24398324 (2):
ODF2L, ORC4

Weak evidence from PAR-CLIP, PMID 26701625 (1):
- NPTXR (neuronal pentraxin receptor)
